Organism: Verticillium alfalfae (strain VaMs.102 / ATCC MYA-4576 / FGSC 10136) (Verticillium wilt of alfalfa) (Verticillium albo-atrum)

Sub-pathway: chorismate from D-erythrose 4-phosphate and phosphoenolpyruvate
Step 2 of 7: Pentafunctional AROM polypeptide, gene VDBG_03429, UniProt C9SE96, EC 4.2.3.4, 2.5.1.19, 2.7.1.71, 4.2.1.10, 1.1.1.25
  7-phospho-2-dehydro-3-deoxy-D-arabino-heptonate = 3-dehydroquinate + phosphate [RHEA:21968]
  3-dehydroquinate = 3-dehydroshikimate + H2O [RHEA:21096]
  shikimate + NADP(+) = 3-dehydroshikimate + NADPH + H(+) [RHEA:17737]
  shikimate + ATP = 3-phosphoshikimate + ADP + H(+) [RHEA:13121]
  3-phosphoshikimate + phosphoenolpyruvate = 5-O-(1-carboxyvinyl)-3-phosphoshikimate + phosphate [RHEA:21256]
  Cofactors: Zn(2+)
  Location: Cytoplasm
  Evidence for the pathway: by sequence model
Step 3 of 7: Pentafunctional AROM polypeptide, gene VDBG_03429, UniProt C9SE96, EC 4.2.3.4, 2.5.1.19, 2.7.1.71, 4.2.1.10, 1.1.1.25
  7-phospho-2-dehydro-3-deoxy-D-arabino-heptonate = 3-dehydroquinate + phosphate [RHEA:21968]
  3-dehydroquinate = 3-dehydroshikimate + H2O [RHEA:21096]
  shikimate + NADP(+) = 3-dehydroshikimate + NADPH + H(+) [RHEA:17737]
  shikimate + ATP = 3-phosphoshikimate + ADP + H(+) [RHEA:13121]
  3-phosphoshikimate + phosphoenolpyruvate = 5-O-(1-carboxyvinyl)-3-phosphoshikimate + phosphate [RHEA:21256]
  Cofactors: Zn(2+)
  Location: Cytoplasm
  Evidence for the pathway: by sequence model
Step 4 of 7: Pentafunctional AROM polypeptide, gene VDBG_03429, UniProt C9SE96, EC 4.2.3.4, 2.5.1.19, 2.7.1.71, 4.2.1.10, 1.1.1.25
  7-phospho-2-dehydro-3-deoxy-D-arabino-heptonate = 3-dehydroquinate + phosphate [RHEA:21968]
  3-dehydroquinate = 3-dehydroshikimate + H2O [RHEA:21096]
  shikimate + NADP(+) = 3-dehydroshikimate + NADPH + H(+) [RHEA:17737]
  shikimate + ATP = 3-phosphoshikimate + ADP + H(+) [RHEA:13121]
  3-phosphoshikimate + phosphoenolpyruvate = 5-O-(1-carboxyvinyl)-3-phosphoshikimate + phosphate [RHEA:21256]
  Cofactors: Zn(2+)
  Location: Cytoplasm
  Function: The AROM polypeptide catalyzes 5 consecutive enzymatic reactions in prechorismate polyaromatic amino acid biosynthesis.
  Evidence for the pathway: by sequence model
Step 5 of 7: Pentafunctional AROM polypeptide, gene VDBG_03429, UniProt C9SE96, EC 4.2.3.4, 2.5.1.19, 2.7.1.71, 4.2.1.10, 1.1.1.25
  7-phospho-2-dehydro-3-deoxy-D-arabino-heptonate = 3-dehydroquinate + phosphate [RHEA:21968]
  3-dehydroquinate = 3-dehydroshikimate + H2O [RHEA:21096]
  shikimate + NADP(+) = 3-dehydroshikimate + NADPH + H(+) [RHEA:17737]
  shikimate + ATP = 3-phosphoshikimate + ADP + H(+) [RHEA:13121]
  3-phosphoshikimate + phosphoenolpyruvate = 5-O-(1-carboxyvinyl)-3-phosphoshikimate + phosphate [RHEA:21256]
  Cofactors: Zn(2+)
  Location: Cytoplasm
  Evidence for the pathway: by sequence model
Step 6 of 7: Pentafunctional AROM polypeptide, gene VDBG_03429, UniProt C9SE96, EC 4.2.3.4, 2.5.1.19, 2.7.1.71, 4.2.1.10, 1.1.1.25
  7-phospho-2-dehydro-3-deoxy-D-arabino-heptonate = 3-dehydroquinate + phosphate [RHEA:21968]
  3-dehydroquinate = 3-dehydroshikimate + H2O [RHEA:21096]
  shikimate + NADP(+) = 3-dehydroshikimate + NADPH + H(+) [RHEA:17737]
  shikimate + ATP = 3-phosphoshikimate + ADP + H(+) [RHEA:13121]
  3-phosphoshikimate + phosphoenolpyruvate = 5-O-(1-carboxyvinyl)-3-phosphoshikimate + phosphate [RHEA:21256]
  Cofactors: Zn(2+)
  Location: Cytoplasm
  Function: The AROM polypeptide catalyzes 5 consecutive enzymatic reactions in prechorismate polyaromatic amino acid biosynthesis.
  Evidence for the pathway: by sequence model

Pathway: chorismate biosynthesis (metabolic intermediate biosynthesis) in Verticillium alfalfae (strain VaMs.102 / ATCC MYA-4576 / FGSC 10136) (Verticillium wilt of alfalfa) (Verticillium albo-atrum).
